Source: MiMeDB, the Microbial Metabolites Database

## Reactions (main precursor => main product)
PC(18:0/20:4(5Z,8Z,11Z,14Z)) => Octadecanoate (N-C18:0); enzyme: cGAMP-activated phospholipase; found in 3 microbes, among them Escherichia coli, Vibrio cholerae; source RHEA
PC(18:0/20:4(8Z,11Z,14Z,17Z)) => Octadecanoate (N-C18:0); enzyme: cGAMP-activated phospholipase; found in 3 microbes, among them Escherichia coli, Vibrio cholerae; source RHEA
PC(18:0/20:5(5Z,8Z,11Z,14Z,17Z)) => Octadecanoate (N-C18:0); enzyme: cGAMP-activated phospholipase; found in 3 microbes, among them Escherichia coli, Vibrio cholerae; source RHEA
PC(18:0/22:2(13Z,16Z)) => Octadecanoate (N-C18:0); enzyme: cGAMP-activated phospholipase; found in 3 microbes, among them Escherichia coli, Vibrio cholerae; source RHEA
PC(18:0/22:4(7Z,10Z,13Z,16Z)) => Octadecanoate (N-C18:0); enzyme: cGAMP-activated phospholipase; found in 3 microbes, among them Escherichia coli, Vibrio cholerae; source RHEA
PC(18:0/22:5(4Z,7Z,10Z,13Z,16Z)) => Octadecanoate (N-C18:0); enzyme: cGAMP-activated phospholipase; found in 3 microbes, among them Escherichia coli, Vibrio cholerae; source RHEA
PC(18:0/22:5(7Z,10Z,13Z,16Z,19Z)) => Octadecanoate (N-C18:0); enzyme: cGAMP-activated phospholipase; found in 3 microbes, among them Escherichia coli, Vibrio cholerae; source RHEA
PC(18:0/24:1(15Z)) => Octadecanoate (N-C18:0); enzyme: cGAMP-activated phospholipase; found in 3 microbes, among them Escherichia coli, Vibrio cholerae; source RHEA
PC(18:1(9Z)/16:0) => Octadecenoate (N-C18:1); enzyme: cGAMP-activated phospholipase; found in 3 microbes, among them Escherichia coli, Vibrio cholerae; source RHEA
PC(18:1(9Z)/16:1(9Z)) => Octadecenoate (N-C18:1); enzyme: cGAMP-activated phospholipase; found in 3 microbes, among them Escherichia coli, Vibrio cholerae; source RHEA
PC(18:1(9Z)/18:0) => Octadecenoate (N-C18:1); enzyme: cGAMP-activated phospholipase; found in 3 microbes, among them Escherichia coli, Vibrio cholerae; source RHEA
PC(18:1(9Z)/18:3(6Z,9Z,12Z)) => Octadecenoate (N-C18:1); enzyme: cGAMP-activated phospholipase; found in 3 microbes, among them Escherichia coli, Vibrio cholerae; source RHEA
PC(18:1(9Z)/18:3(9Z,12Z,15Z)) => Octadecenoate (N-C18:1); enzyme: cGAMP-activated phospholipase; found in 3 microbes, among them Escherichia coli, Vibrio cholerae; source RHEA
PC(18:1(9Z)/18:4(6Z,9Z,12Z,15Z)) => Octadecenoate (N-C18:1); enzyme: cGAMP-activated phospholipase; found in 3 microbes, among them Escherichia coli, Vibrio cholerae; source RHEA
PC(18:1(9Z)/20:3(5Z,8Z,11Z)) => Octadecenoate (N-C18:1); enzyme: cGAMP-activated phospholipase; found in 3 microbes, among them Escherichia coli, Vibrio cholerae; source RHEA
PC(18:1(9Z)/20:3(8Z,11Z,14Z)) => Octadecenoate (N-C18:1); enzyme: cGAMP-activated phospholipase; found in 3 microbes, among them Escherichia coli, Vibrio cholerae; source RHEA
PC(18:1(9Z)/20:4(5Z,8Z,11Z,14Z)) => Octadecenoate (N-C18:1); enzyme: cGAMP-activated phospholipase; found in 3 microbes, among them Escherichia coli, Vibrio cholerae; source RHEA
PC(18:1(9Z)/20:4(8Z,11Z,14Z,17Z)) => Octadecenoate (N-C18:1); enzyme: cGAMP-activated phospholipase; found in 3 microbes, among them Escherichia coli, Vibrio cholerae; source RHEA
PC(18:1(9Z)/20:5(5Z,8Z,11Z,14Z,17Z)) => Octadecenoate (N-C18:1); enzyme: cGAMP-activated phospholipase; found in 3 microbes, among them Escherichia coli, Vibrio cholerae; source RHEA
PC(18:1(9Z)/22:1(13Z)) => Octadecenoate (N-C18:1); enzyme: cGAMP-activated phospholipase; found in 3 microbes, among them Escherichia coli, Vibrio cholerae; source RHEA
PC(18:1(9Z)/22:2(13Z,16Z)) => Octadecenoate (N-C18:1); enzyme: cGAMP-activated phospholipase; found in 3 microbes, among them Escherichia coli, Vibrio cholerae; source RHEA
PC(18:1(9Z)/22:4(7Z,10Z,13Z,16Z)) => Octadecenoate (N-C18:1); enzyme: cGAMP-activated phospholipase; found in 3 microbes, among them Escherichia coli, Vibrio cholerae; source RHEA
PC(18:1(9Z)/24:0) => Octadecenoate (N-C18:1); enzyme: cGAMP-activated phospholipase; found in 3 microbes, among them Escherichia coli, Vibrio cholerae; source RHEA
PC(18:1(9Z)/24:1(15Z)) => Octadecenoate (N-C18:1); enzyme: cGAMP-activated phospholipase; found in 3 microbes, among them Escherichia coli, Vibrio cholerae; source RHEA
PC(18:1(9Z)/14:0) => Octadecenoate (N-C18:1); enzyme: cGAMP-activated phospholipase; found in 3 microbes, among them Escherichia coli, Vibrio cholerae; source RHEA
PC(18:1(9Z)/20:2(11Z,14Z)) => Octadecenoate (N-C18:1); enzyme: cGAMP-activated phospholipase; found in 3 microbes, among them Escherichia coli, Vibrio cholerae; source RHEA
PC(14:0/14:1(11Z)) => tetradecanoate (n-C14:0); enzyme: cGAMP-activated phospholipase; found in 3 microbes, among them Escherichia coli, Vibrio cholerae; source RHEA
PC(14:0/14:1(9Z)) => tetradecanoate (n-C14:0); enzyme: cGAMP-activated phospholipase; found in 3 microbes, among them Escherichia coli, Vibrio cholerae; source RHEA
PC(14:0/15:0) => tetradecanoate (n-C14:0); enzyme: cGAMP-activated phospholipase; found in 3 microbes, among them Escherichia coli, Vibrio cholerae; source RHEA
PC(14:0/15:1(11Z)) => tetradecanoate (n-C14:0); enzyme: cGAMP-activated phospholipase; found in 3 microbes, among them Escherichia coli, Vibrio cholerae; source RHEA
PC(14:0/15:1(9Z)) => tetradecanoate (n-C14:0); enzyme: cGAMP-activated phospholipase; found in 3 microbes, among them Escherichia coli, Vibrio cholerae; source RHEA
PC(14:0/16:0) => tetradecanoate (n-C14:0); enzyme: cGAMP-activated phospholipase; found in 3 microbes, among them Escherichia coli, Vibrio cholerae; source RHEA
PC(14:0/16:1(11Z)) => tetradecanoate (n-C14:0); enzyme: cGAMP-activated phospholipase; found in 3 microbes, among them Escherichia coli, Vibrio cholerae; source RHEA
PC(14:0/16:1(9Z)) => tetradecanoate (n-C14:0); enzyme: cGAMP-activated phospholipase; found in 3 microbes, among them Escherichia coli, Vibrio cholerae; source RHEA
PC(14:0/18:0) => tetradecanoate (n-C14:0); enzyme: cGAMP-activated phospholipase; found in 3 microbes, among them Escherichia coli, Vibrio cholerae; source RHEA
PC(14:0/18:1(11Z)) => tetradecanoate (n-C14:0); enzyme: cGAMP-activated phospholipase; found in 3 microbes, among them Escherichia coli, Vibrio cholerae; source RHEA
PC(14:0/18:1(9Z)) => tetradecanoate (n-C14:0); enzyme: cGAMP-activated phospholipase; found in 3 microbes, among them Escherichia coli, Vibrio cholerae; source RHEA
PC(14:0/20:1(11Z)) => tetradecanoate (n-C14:0); enzyme: cGAMP-activated phospholipase; found in 3 microbes, among them Escherichia coli, Vibrio cholerae; source RHEA
PC(14:0/20:1(13Z)) => tetradecanoate (n-C14:0); enzyme: cGAMP-activated phospholipase; found in 3 microbes, among them Escherichia coli, Vibrio cholerae; source RHEA
PC(14:0/20:2(11Z,14Z)) => tetradecanoate (n-C14:0); enzyme: cGAMP-activated phospholipase; found in 3 microbes, among them Escherichia coli, Vibrio cholerae; source RHEA
PC(14:0/20:3(5Z,8Z,11Z)) => tetradecanoate (n-C14:0); enzyme: cGAMP-activated phospholipase; found in 3 microbes, among them Escherichia coli, Vibrio cholerae; source RHEA
PC(14:0/20:3(8Z,11Z,14Z)) => tetradecanoate (n-C14:0); enzyme: cGAMP-activated phospholipase; found in 3 microbes, among them Escherichia coli, Vibrio cholerae; source RHEA
PC(14:0/20:4(5Z,8Z,11Z,14Z)) => tetradecanoate (n-C14:0); enzyme: cGAMP-activated phospholipase; found in 3 microbes, among them Escherichia coli, Vibrio cholerae; source RHEA
PC(14:0/20:4(8Z,11Z,14Z,17Z)) => tetradecanoate (n-C14:0); enzyme: cGAMP-activated phospholipase; found in 3 microbes, among them Escherichia coli, Vibrio cholerae; source RHEA
PC(14:0/22:1(11Z)) => tetradecanoate (n-C14:0); enzyme: cGAMP-activated phospholipase; found in 3 microbes, among them Escherichia coli, Vibrio cholerae; source RHEA
PC(14:0/22:1(13Z)) => tetradecanoate (n-C14:0); enzyme: cGAMP-activated phospholipase; found in 3 microbes, among them Escherichia coli, Vibrio cholerae; source RHEA
PC(14:0/22:1(9Z)) => tetradecanoate (n-C14:0); enzyme: cGAMP-activated phospholipase; found in 3 microbes, among them Escherichia coli, Vibrio cholerae; source RHEA
PC(14:0/22:2(13Z,16Z)) => tetradecanoate (n-C14:0); enzyme: cGAMP-activated phospholipase; found in 3 microbes, among them Escherichia coli, Vibrio cholerae; source RHEA
PC(14:0/22:4(7Z,10Z,13Z,16Z)) => tetradecanoate (n-C14:0); enzyme: cGAMP-activated phospholipase; found in 3 microbes, among them Escherichia coli, Vibrio cholerae; source RHEA
PC(14:0/22:5(4Z,7Z,10Z,13Z,16Z)) => tetradecanoate (n-C14:0); enzyme: cGAMP-activated phospholipase; found in 3 microbes, among them Escherichia coli, Vibrio cholerae; source RHEA
PC(14:0/22:5(7Z,10Z,13Z,16Z,19Z)) => tetradecanoate (n-C14:0); enzyme: cGAMP-activated phospholipase; found in 3 microbes, among them Escherichia coli, Vibrio cholerae; source RHEA
PC(14:0/22:6(4Z,7Z,10Z,13Z,16Z,19Z)) => tetradecanoate (n-C14:0); enzyme: cGAMP-activated phospholipase; found in 3 microbes, among them Escherichia coli, Vibrio cholerae; source RHEA
PC(24:1(15Z)/16:1(9Z)) => Nervonic acid; enzyme: cGAMP-activated phospholipase; found in 3 microbes, among them Escherichia coli, Vibrio cholerae; source RHEA
PC(24:1(15Z)/18:0) => Nervonic acid; enzyme: cGAMP-activated phospholipase; found in 3 microbes, among them Escherichia coli, Vibrio cholerae; source RHEA
PC(24:1(15Z)/18:1(11Z)) => Nervonic acid; enzyme: cGAMP-activated phospholipase; found in 3 microbes, among them Escherichia coli, Vibrio cholerae; source RHEA
PC(24:1(15Z)/18:1(9Z)) => Nervonic acid; enzyme: cGAMP-activated phospholipase; found in 3 microbes, among them Escherichia coli, Vibrio cholerae; source RHEA
PC(24:1(15Z)/18:3(6Z,9Z,12Z)) => Nervonic acid; enzyme: cGAMP-activated phospholipase; found in 3 microbes, among them Escherichia coli, Vibrio cholerae; source RHEA
PC(24:1(15Z)/18:3(9Z,12Z,15Z)) => Nervonic acid; enzyme: cGAMP-activated phospholipase; found in 3 microbes, among them Escherichia coli, Vibrio cholerae; source RHEA
PC(22:1(13Z)/14:1(9Z)) => Erucic acid; enzyme: cGAMP-activated phospholipase; found in 3 microbes, among them Escherichia coli, Vibrio cholerae; source RHEA
PC(22:1(13Z)/18:1(11Z)) => Erucic acid; enzyme: cGAMP-activated phospholipase; found in 3 microbes, among them Escherichia coli, Vibrio cholerae; source RHEA
PC(22:1(13Z)/18:1(9Z)) => Erucic acid; enzyme: cGAMP-activated phospholipase; found in 3 microbes, among them Escherichia coli, Vibrio cholerae; source RHEA
PC(22:1(13Z)/18:2(9Z,12Z)) => Erucic acid; enzyme: cGAMP-activated phospholipase; found in 3 microbes, among them Escherichia coli, Vibrio cholerae; source RHEA
PC(22:1(13Z)/18:3(6Z,9Z,12Z)) => Erucic acid; enzyme: cGAMP-activated phospholipase; found in 3 microbes, among them Escherichia coli, Vibrio cholerae; source RHEA
PC(22:1(13Z)/18:3(9Z,12Z,15Z)) => Erucic acid; enzyme: cGAMP-activated phospholipase; found in 3 microbes, among them Escherichia coli, Vibrio cholerae; source RHEA
PC(22:1(13Z)/18:4(6Z,9Z,12Z,15Z)) => Erucic acid; enzyme: cGAMP-activated phospholipase; found in 3 microbes, among them Escherichia coli, Vibrio cholerae; source RHEA
PC(22:1(13Z)/20:0) => Erucic acid; enzyme: cGAMP-activated phospholipase; found in 3 microbes, among them Escherichia coli, Vibrio cholerae; source RHEA
PC(22:1(13Z)/20:1(11Z)) => Erucic acid; enzyme: cGAMP-activated phospholipase; found in 3 microbes, among them Escherichia coli, Vibrio cholerae; source RHEA
PC(22:1(13Z)/20:3(5Z,8Z,11Z)) => Erucic acid; enzyme: cGAMP-activated phospholipase; found in 3 microbes, among them Escherichia coli, Vibrio cholerae; source RHEA
PC(22:1(13Z)/20:3(8Z,11Z,14Z)) => Erucic acid; enzyme: cGAMP-activated phospholipase; found in 3 microbes, among them Escherichia coli, Vibrio cholerae; source RHEA
PC(22:1(13Z)/14:0) => Erucic acid; enzyme: cGAMP-activated phospholipase; found in 3 microbes, among them Escherichia coli, Vibrio cholerae; source RHEA
PC(20:4(8Z,11Z,14Z,17Z)/14:0) => Cis-8,11,14,17-Eicosatetraenoic acid; enzyme: cGAMP-activated phospholipase; found in 3 microbes, among them Escherichia coli, Vibrio cholerae; source RHEA
PC(20:4(8Z,11Z,14Z,17Z)/16:1(9Z)) => Cis-8,11,14,17-Eicosatetraenoic acid; enzyme: cGAMP-activated phospholipase; found in 3 microbes, among them Escherichia coli, Vibrio cholerae; source RHEA
PC(20:4(8Z,11Z,14Z,17Z)/18:1(11Z)) => Cis-8,11,14,17-Eicosatetraenoic acid; enzyme: cGAMP-activated phospholipase; found in 3 microbes, among them Escherichia coli, Vibrio cholerae; source RHEA
PC(20:4(8Z,11Z,14Z,17Z)/18:2(9Z,12Z)) => Cis-8,11,14,17-Eicosatetraenoic acid; enzyme: cGAMP-activated phospholipase; found in 3 microbes, among them Escherichia coli, Vibrio cholerae; source RHEA
PC(20:4(8Z,11Z,14Z,17Z)/20:0) => Cis-8,11,14,17-Eicosatetraenoic acid; enzyme: cGAMP-activated phospholipase; found in 3 microbes, among them Escherichia coli, Vibrio cholerae; source RHEA
PC(20:4(8Z,11Z,14Z,17Z)/20:1(11Z)) => Cis-8,11,14,17-Eicosatetraenoic acid; enzyme: cGAMP-activated phospholipase; found in 3 microbes, among them Escherichia coli, Vibrio cholerae; source RHEA
PC(20:4(8Z,11Z,14Z,17Z)/22:0) => Cis-8,11,14,17-Eicosatetraenoic acid; enzyme: cGAMP-activated phospholipase; found in 3 microbes, among them Escherichia coli, Vibrio cholerae; source RHEA
PC(18:4(6Z,9Z,12Z,15Z)/16:0) => Stearidonic acid; enzyme: cGAMP-activated phospholipase; found in 3 microbes, among them Escherichia coli, Vibrio cholerae; source RHEA
PC(18:4(6Z,9Z,12Z,15Z)/18:0) => Stearidonic acid; enzyme: cGAMP-activated phospholipase; found in 3 microbes, among them Escherichia coli, Vibrio cholerae; source RHEA
PC(18:4(6Z,9Z,12Z,15Z)/18:1(11Z)) => Stearidonic acid; enzyme: cGAMP-activated phospholipase; found in 3 microbes, among them Escherichia coli, Vibrio cholerae; source RHEA

Reaction type: Hydrolysis